Pathway figure: Signaling pathway of Bak’s neuroprotective effect against SAH injury which is suggested in the present study
Paper: Bakuchiol Attenuates Oxidative Stress and Neuron Damage by Regulating Trx1/TXNIP and the Phosphorylation of AMPK After Subarachnoid Hemorrhage in Mice. Haixiao Liu, et al. Front Pharmacol. 2020;11:712. PMC7243250, F6
Text mining of the figure suggests these Homo sapiens genes: TXNIP, BAX, MMP9
Text mining of the figure suggests these Mus musculus genes: Txnip, Bax, Mmp9

Caption: Signaling pathway of Bak’s neuroprotective effect against SAH injury which is suggested in the present study. Bak promotes the phosphorylation of AMPK, upregulates the protein level of Trx, and downregulated the protein level of TXNIP, thus alleviates the oxidative stress, cellular apoptosis, brain edema, and neurological deficits after SAH. Bak, bakuchiol; SAH, subarachnoid hemorrhage; Trx, thioredoxin; TXNIP, thioredoxin-interacting protein; AMPK, AMP-activated protein kinase.
